Koduru2022 - Lactobacillus plantarum ATCC8014 (BioModels MODEL2210190006): Pentose phosphate pathway
Organism: Lactiplantibacillus plantarum
13 reactions and 17 genes.

1. gluconokinase, EC 2.7.1.12
   ATP + D-Gluconate → 6-Phospho-D-gluconate + ADP + H+  (cytoplasm)
   Genes: COBRAProtein355 [GntK] or COBRAProtein354 [CS400_RS05470]

2. phosphogluconate dehydrogenase
   6-Phospho-D-gluconate + NAD+ → CO2 + NADH + D-Ribulose 5-phosphate  (cytoplasm)
   Genes: COBRAProtein537 [CS400_RS06740]

3. ribose-5-phosphate isomerase, EC 5.3.1.6
   alpha-D-Ribose 5-phosphate ⇌ D-Ribulose 5-phosphate  (cytoplasm)
   Genes: COBRAProtein647 [CS400_RS01590] or COBRAProtein648 [CS400_RS02790]

4. ribokinase, EC 2.7.1.15
   ATP + D-Ribose → ADP + H+ + alpha-D-Ribose 5-phosphate  (cytoplasm)
   Genes: COBRAProtein633 [CS400_RS09845] or COBRAProtein634 [CS400_RS15335]

5. phosphoribosylpyrophosphate synthetase, EC 2.7.6.1
   ATP + alpha-D-Ribose 5-phosphate ⇌ AMP + H+ + 5-Phospho-alpha-D-ribose 1-diphosphate  (cytoplasm)
   Genes: COBRAProtein605 [CS400_RS01995] or COBRAProtein606 [CS400_RS09350]

6. transketolase, EC 2.2.1.1
   alpha-D-Ribose 5-phosphate + D-Xylulose 5-phosphate ⇌ Glyceraldehyde 3-phosphate + Sedoheptulose 7-phosphate  (cytoplasm)
   Genes: COBRAProtein689 [CS400_RS14805] or COBRAProtein688 [CS400_RS04620]

7. transaldolase, EC 2.2.1.2
   Glyceraldehyde 3-phosphate + Sedoheptulose 7-phosphate ⇌ D-Erythrose 4-phosphate + D-Fructose 6-phosphate  (cytoplasm)
   Genes: COBRAProtein679 [CS400_RS10950] or COBRAProtein680 [CS400_RS14810]

8. transketolase, EC 2.2.1.1
   D-Erythrose 4-phosphate + D-Xylulose 5-phosphate ⇌ D-Fructose 6-phosphate + Glyceraldehyde 3-phosphate  (cytoplasm)
   Genes: COBRAProtein689 [CS400_RS14805] or COBRAProtein688 [CS400_RS04620]

9. Sedoheptulose 1 7 bisphosphate D glyceraldehyde 3 phosphate lyase, EC 4.1.2.13
   Sedoheptulose 1,7-bisphosphate ⇌ Dihydroxyacetone phosphate + D-Erythrose 4-phosphate  (cytoplasm)
   Genes: COBRAProtein250 [CS400_RS01470]

10. ATP Sedoheptulose 7 phosphate 1 phosphotransferase, EC 2.7.1.11
   Diphosphate + Sedoheptulose 7-phosphate ⇌ H+ + Phosphate + Sedoheptulose 1,7-bisphosphate  (cytoplasm)
   Genes: COBRAProtein527 [CS400_RS08260]

11. L-ribulokinase (L-ribulose), EC 2.7.1.16
   ATP + L-Ribulose → ADP + H+ + L-Ribulose 5-phosphate  (cytoplasm)
   Genes: COBRAProtein635 [CS400_RS14890]

12. L ribulose 5 phosphate 3 epimerase, EC 5.1.3.22
   L-Xylulose 5-phosphate ⇌ L-Ribulose 5-phosphate  (cytoplasm)
   Genes: COBRAProtein288 [CS400_RS14575]

13. L-ribulokinase (ribitol), EC 2.7.1.16
   ATP + Ribitol → ADP + H+ + D-Ribitol 5-phosphate  (cytoplasm)
   Genes: COBRAProtein635 [CS400_RS14890]